# thyroxine 5-deiodinase
EC 1.21.99.3
Class: Oxidoreductases > Catalysing the reaction X-H + Y-H = X-Y > With unknown physiological acceptors
Systematic name: 3,3',5'-triiodo-L-thyronine,iodide:acceptor oxidoreductase (iodinating)
Also called: diiodothyronine 5'-deiodinase (ambiguous); iodothyronine 5-deiodinase; iodothyronine inner ring monodeiodinase; type III iodothyronine deiodinase

Reaction:
* 3,3',5'-triiodo-L-thyronine + iodide + acceptor + H+ = L-thyroxine + reduced acceptor

Reactions in KEGG:
* 3,3',5'-Triiodo-L-thyronine + Iodide + Acceptor + H+ <=> Thyroxine + Reduced acceptor (R07230)

Substrates:
* 3,3',5'-triiodo-L-thyronine; iodide; acceptor; H+

Products:
* L-thyroxine; reduced acceptor

Comment:
* The enzyme activity has only been demonstrated in the direction of 5-deiodination. This removal of the 5-iodine, i.e. from the inner ring, largely inactivates the hormone thyroxine.

Orthologs:
* thyroxine 5-deiodinase (DIO3, K07754): human DIO3

History:
* EC 1.21.99.3 created 2003 as EC 1.97.1.11, transferred 2015 to EC 1.21.99.3

References:
* Chopra IJ and Chua Teco GN. Characteristics of inner ring (3 or 5) monodeiodination of 3,5-diiodothyronine in rat liver: evidence suggesting marked similarities of inner and outer ring deiodinases for iodothyronines. Endocrinology 110:89-97 (1982) PMID:7053997
* Kohrle J. Iodothyronine deiodinases. Methods Enzymol 347:125-67 (2002) PMID:11898402
